TEF1 (SGD:S000006284)
Organism: Saccharomyces cerevisiae S288C
Type: Gene Ontology causal activity model

Annotated activities:
- TEF1 has GDP binding [direct assay: PMID 17925388]
- TEF1 has GTP binding [direct assay: PMID 17925388]
- TEF1 has actin filament binding [direct assay: PMID 25561732]
- TEF1 has alpha-aminoacyl-tRNA binding [direct assay: PMID 41344549]
- TEF1 has melatonin binding [direct assay: PMID 31708896]
- TEF1 acts in tRNA export from nucleus [mutant phenotype: PMID 10766739]
- TEF1 acts in actin filament bundle assembly [direct assay: PMID 16116436]
- TEF1 acts in translational elongation [mutant phenotype: PMID 10514524]
- TEF1 has translation elongation factor activity [mutant phenotype: PMID 10514524]
Other statements:
- TEF1 (located in cytoplasm) [direct assay: PMID 20032305]
- TEF1 (located in cytosol) [high throughput direct assay: PMID 26928762]
- TEF1 (located in fungal-type vacuole membrane) [direct assay: PMID 25561732]
- TEF1 (located in mitochondrion) [physical interaction: PMID 16962558]